purine metabolism in Escherichia coli O111:H- str. 11128
Subsystem of iECO111_1330, a genome-scale metabolic model of Escherichia coli O111:H- str. 11128. It holds 1 reaction and 1 gene.

1. Deoxyadenylate kinase (DADK_copy2), EC 2.7.4.11, 2.7.4.13, 2.7.4.3
   ATP + DAMP ⇌ ADP + DADP  (cytosol)
   Genes: adk
   Rhea 23100, 23103; KEGG R01547; MetaNetX MNXR96117